Petroleum
Tigriopus japonicus, Comparative Toxicogenomics Database, MeSH D010578

Petroleum results in increased expression of mRNA:
- CYP20A1 (PMID 28088650)
